EC 3.5.1.71: N-feruloylglycine deacylase

Class: Hydrolases (EC 3.-.-.-) > Acting on carbon-nitrogen bonds, other than peptide bonds (EC 3.5.-.-) > In linear amides (EC 3.5.1.-)
Reaction catalysed:
- N-feruloylglycine + H2O = (E)-ferulate + glycine
Rhea reactions: N-feruloylglycine + H2O = (E)-ferulate + glycine (RHEA:10484)
Comments:
- Hydrolyzes a range of L-amino acids from the cinnamoyl and substituted cinnamoyl series.
- Not identical with EC 3.5.1.14.
